MNXR170363: Ni(II)-pyridinium-3,5-bisthiocarboxylate-mononucleotide nickel-lyase (pyridinium-3,5-bisthiocarboxylate-mononucleotide forming)

Reaction: Ni(II)-pyridinium-3,5-bisthiocarboxylate mononucleotide (MNXM1100389) = Ni(2+) (MNXM731950) + pyridinium-3,5-bisthiocarboxylate mononucleotide (MNXM745232)
Mass and charge balanced.
EC numbers: 4.99.1.12 (pyridinium-3,5-bisthiocarboxylic acid mononucleotide nickel chelatase)

The same reaction in each source database:
- KEGG R11921 (Ni(II)-pyridinium-3,5-bisthiocarboxylate-mononucleotide nickel-lyase (pyridinium-3,5-bisthiocarboxylate-mononucleotide forming)): Ni(II)-pyridinium-3,5-bisthiocarboxylate mononucleotide <=> Pyridinium-3,5-bisthiocarboxylate mononucleotide + Nickel(2+)
- Rhea 54784: Ni(II)-pyridinium-3,5-bisthiocarboxylate mononucleotide = pyridinium-3,5-bisthiocarboxylate mononucleotide + Ni(2+)
- ModelSEED rxn40863: pyridin-1-ium-3-thioamide-5-thiocarboxylate mononucleotide Ni pincer complex = H+ + Ni2+ + P2TMN
